Naringin protects human nucleus pulposus cells against TNF-Alpha-induced inflammation, oxidative stress, and loss of cellular homeostasis by enhancing autophagic flux via AMPK/SIRT1 activation
Naringin protects human nucleus pulposus cells against TNF-α-induced inflammation, oxidative stress, and loss of cellular homeostasis by enhancing autophagic flux via AMPK/SIRT1 activation. Renchang Chen, et al. Oxid Med Cell Longev. 2022;2022:7655142. PMC8898769, F10

TNF-α is the key factor in IDD, which leads to human NP cell apoptosis in two ways: (1) TNF-α triggers inflammation and causes further oxidative stress in mitochondria, which gives rise to disordered metabolism and NP cell apoptosis. (2) TNF-α induces NP cell apoptosis through the death receptor pathway. The accumulation of apoptotic NP cells breaks the dynamic balance between the ECM destruction and synthesis via a malignant positive feedback loop, resulting in IDD and eventually LBP. Naringin, an autophagy inducer, regulates autophagy levels by activating AMPK and upregulating SIRT1 expression. This increase in autophagic flux inhibits the inflammatory cascade and ROS induced by TNF-α and phagocytizes useless organelles to provide more energy for NP cells. All of these events improve mitochondrial energy synthesis, decrease the expression of catabolic enzymes, and attenuate apoptosis of cells to effectively promote the formation of ECM to delay the process of IDD.

Possible Homo sapiens genes, matched automatically to the figure's text: PRKAA1, PRKAA2, PRKAB1, PRKAB2, PRKAG1, PRKAG2, PRKAG3, TNF, ATP8A2, APRT, MFAP1, SOD1, SOD2, SOD3, MAP1LC3A, BECN1, GTF2H1, SQSTM1, KHDRBS1, NUP62, DCTN4
